conserved hypothetical protein (PA5079); also called yihZ

Organism: Pseudomonas aeruginosa PAO1
Location: Unknown
General function: D-amino acid catabolic process
Specific function: hydrolase activity, acting on ester bonds

Gene Ontology:
Component: cytoplasm
Function: hydrolase activity, acting on ester bonds
Process: D-amino acid catabolic process